Organism: Homo sapiens

Steps (the source gives no order; links and order are inferred where one step's product is used by another):

Reaction 1: Complex assembly
SCF-R (KIT) + SCF (KITLG) [extracellular region] -> SCF/SCF-R
Where:
  SCF/SCF-R = complex of SCF-R (KIT), SCF (KITLG)
Followed by: step 2

Reaction 2
RAS (HRAS) + gtp -> RAS (HRAS) {active} + guanosine diphosphate
Catalysed by: SCF/SCF-R
Followed by: step 3

Reaction 3
RAF1 -> RAF1 {active}
Catalysed by: RAS (HRAS) {active}
Followed by: step 4

Reaction 4
MEK2 (MAP2K2) + MEK1 (MAP2K1) -> MEK1 (MAP2K1) {active} + MEK2 (MAP2K2) {active}
Catalysed by: RAF1 {active}
Followed by: step 5

Reaction 5
ERK1 (MAPK3) + ERK2 (MAPK1) -> ERK1 (MAPK3) {active} + ERK2 (MAPK1) {active}
Takes place in: cytoplasm
Catalysed by: MEK1 (MAP2K1) {active} | MEK2 (MAP2K2) {active}
Followed by: step 6

Reaction 6: Transport
ERK1 (MAPK3) {active} [cytoplasm] + ERK2 (MAPK1) {active} [cytoplasm] -> ERK2 (MAPK1) {active} [nucleus] + ERK1 (MAPK3) {active} [nucleus]
Followed by: step 10, step 7

Reaction 7
p90RSK (RPS6KA1) -> p90RSK (RPS6KA1) {active}
Takes place in: nucleus
Catalysed by: ERK1 (MAPK3) {active} | ERK2 (MAPK1) {active}
Followed by: step 8

Reaction 8
CREB (CREB1) -> CREB (CREB1) {active}
Takes place in: nucleus
Catalysed by: p90RSK (RPS6KA1) {active}
Followed by: step 9

Reaction 9: Gene expression
Product: MITF
Takes place in: nucleus
Activators (+): CREB (CREB1) {active}
Followed by: step 10

Reaction 10
MITF -> MITF {active}
Takes place in: nucleus
Catalysed by: ERK1 (MAPK3) {active} | ERK2 (MAPK1) {active}
Followed by: step 11

Reaction 11: Complex assembly
p300 (EP300) + MITF {active} -> MITF/p300
Takes place in: nucleus
Where:
  MITF/p300 = complex of p300 (EP300), MITF {active}
Followed by: step 12

Reaction 12: Gene expression
Product: BCL-2 (BCL2)
Activators (+): MITF/p300 [nucleus]

Participating genes (13): BCL2, CREB1, EP300, HRAS, KIT, KITLG, MAP2K1, MAP2K2, MAPK1, MAPK3, MITF, RAF1, RPS6KA1

Pathway: melanocyte development and pigmentation pathway
BioCarta (as imported by the Pathway Interaction Database) melanocytepathway